Malonyl-CoA biosynthesis in Dioscorea elephantipes (Elephant's foot yam) (Testudinaria elephantipes)

Class: Lipid metabolism

Sub-pathway: malonyl-CoA from acetyl-CoA
Step 1 of 1: Acetyl-coenzyme A carboxylase carboxyl transferase subunit beta, chloroplastic, gene accD, UniProt A6MML6, EC 2.1.3.15
  N(6)-carboxybiotinyl-L-lysyl-[protein] + acetyl-CoA = N(6)-biotinyl-L-lysyl-[protein] + malonyl-CoA [RHEA:54728]
  Cofactors: Zn(2+)
  Location: Plastid, chloroplast stroma
  Function: Component of the acetyl coenzyme A carboxylase (ACC) complex. Biotin carboxylase (BC) catalyzes the carboxylation of biotin on its carrier protein (BCCP) and then the CO(2) group is transferred by the transcarboxylase to acetyl-CoA to form malonyl-CoA.
  Evidence for the pathway: by sequence model
